MNXR198566: 5-amino-6-(D-ribitylamino)uracil butanedionetransferase

Reaction: 1-deoxy-L-glycero-tetrulose 4-phosphate (MNXM1102295) + 4--1-D-Ribitylamino-5-aminouracil (MNXM1371814) = 6,7-dimethyl-8-(1-D-ribityl)lumazine (MNXM1364402) + H(+) (MNXM1) + phosphate (MNXM9) + 2 H2O (WATER)
Mass and charge balanced.
EC numbers: 2.5.1.78 (6,7-dimethyl-8-ribityllumazine synthase)

The same reaction in each source database:
- ModelSEED rxn03080 (5-amino-6-(D-ribitylamino)uracil butanedionetransferase; 6,7-Dimethyl-8-(1-D-ribityl)lumazine:6,7-dimethyl-8-(1-D-ribityl); 6,7-dimethyl-8-ribityllumazine synthase; 6,7-dimethyl-8-ribityllumazine synthase 1; MJ0303; MbtLS; Pbls; R04457; RBFSa; RIB4; RibH; RibH1; RibH1 protein; RibH2; RibH2 protein; Riboflavin synthase alpha chain; lumazine 2,3-butanediyltransferase; lumazine synthase; lumazine synthase 1; lumazine synthase 2; lumazine synthase, 6,7-dimethyl-8-ribityllumazine synthase 2; riboflavinsynthase; type I lumazine synthase; type II lumazine synthase): 4--1-D-Ribitylamino-5-aminouracil + 3-4-dihydroxy-2-butanone4-phosphate = 2 H2O + Phosphate + H+ + 6-7-Dimethyl-8--1-D-ribityllumazine
- ModelSEED rxn32021 (LUMAZINESYN-RXN.d; 5-amino-6-(D-ribitylamino)uracil butanedionetransferase; 6,7-Dimethyl-8-(1-D-ribityl)lumazine:6,7-dimethyl-8-(1-D-ribityl); 6,7-dimethyl-8-ribityllumazine synthase; 6,7-dimethyl-8-ribityllumazine synthase 1; MJ0303; MbtLS; Pbls; RBFSa; RIB4; RibH; RibH1; RibH1 protein; RibH2; RibH2 protein; Riboflavin synthase alpha chain; lumazine 2,3-butanediyltransferase; lumazine synthase; lumazine synthase 1; lumazine synthase 2; lumazine synthase, 6,7-dimethyl-8-ribityllumazine synthase 2; riboflavinsynthase; type I lumazine synthase; type II lumazine synthase): 4--1-D-Ribitylamino-5-aminouracil + 3-4-dihydroxy-2-butanone4-phosphate = 2 H2O + Phosphate + H+ + 6-7-Dimethyl-8--1-D-ribityllumazine
